A drug group

Class:
Antibacterial
DG01479  beta-Lactamase inhibitor

Name of this drug group: Taniborbactam
KEGG drug group DG03088

Members:
D11718  Taniborbactam (USAN/INN)
D11719  Taniborbactam hydrochloride (USAN)
